Kinetic measurements of one enzymatic reaction
Thermus thermophilus: glycine C-acetyltransferase (EC 2.3.1.29), TTHA1582 (Q5SHZ8). Source: The first thermophilic alpha-oxoamine synthase family enzyme that has activities of 2-amino-3-ketobutyrate CoA ligase and 7-keto-8-aminopelargonic acid synthase: cloning and overexpression of the gene from an extreme thermophile, Thermus thermophilus, and characterization of its gene product (PMID 18071260).
  - forward direction; rate law Michaelis-Menten; recombinant; pH 6, 70 °C; Km(Acetyl-CoA) 3e-05 M, kcat/Km(Acetyl-CoA) 3160 M^-1 s^-1
  - forward direction; rate law Michaelis-Menten; recombinant; pH 6, 70 °C; Km(Glycine) 0.00025 M, kcat/Km(Glycine) 4210 M^-1 s^-1

Reaction: Glycine + Acetyl-CoA <-> Coenzyme A + L-2-Amino-3-oxobutanoate (SABIO-RK)